N-acetyl-LL-2,6-diaminopimelate (cpd02685) in ModelSEED biochemistry

formula C9H15N2O5, charge -1, mass 231.0; SMILES CC(=O)N[C@@H](CCC[C@H]([NH3+])C(=O)[O-])C(=O)[O-]; InChIKey KYVLWJXMCBZDRL-BQBZGAKWSA-M

Synonyms: (2S,6S)-2-acetamido-6-azaniumylheptanedioate; N-acetyl-L,L-2,6-diaminoheptanedioate; N-acetyl-L,L-2,6-diaminopimelate; N-acetyl-L,L-DAP; N2-acetyl-L,L-2,6-diaminoheptanedioate; N6-acetyl-L,L-2,6-diaminoheptanedioate; N6-acetyl-L,L-2,6-diaminopimelate; N6-acetyl-L-2,6-diaminoheptanedioate

KEGG C04390; MetaCyc CPD-1771; ChEBI 58767; BiGG n6all26d

Formed in:
- Phosphonoalanine + N-Acetyl-L-2-amino-6-oxopimelate reduced <=> 3-Phosphonopyruvate + N-acetyl-LL-2,6-diaminopimelate (rxn10866)
- L-Glutamate + N-acetyl-L-2-amino-6-oxopimelase <=> 2-Oxoglutarate + N-acetyl-LL-2,6-diaminopimelate (rxn11155)
Consumed in:
- H2O + N-acetyl-LL-2,6-diaminopimelate <=> Acetate + LL-2,6-Diaminopimelate (rxn01972, EC 3.5.1.47)
- 2-Oxoglutarate + N-acetyl-LL-2,6-diaminopimelate <=> L-Glutamate + L-2-Acetamido-6-oxopimelate (rxn03086, EC 2.6.1.-)